MNXR205566: reaction in the MetaNetX namespace

Reaction: NADH + diphosphate + propanoyl-CoA + 7'-Carboxy-alpha-tocotrienol + AMP + H2O2 = 9'-Carboxy-alpha-tocotrienol + ATP + CoA + O2 + NAD(+) + H2O
Not balanced or not checked.

The same reaction in each source database:
- VMH HMR_6434: Water + O2 + 3 h + Nicotinamide adenine dinucleotide + Coenzyme A + ATP + 9-Carboxy-alpha-tocotrienol => Nicotinamide adenine dinucleotide - reduced + Propanoyl-CoA + AMP + Diphosphate + Hydrogen peroxide + 7-Carboxy-alpha-tocotrienol
